MNXR166355: beta-primeverosidase

Reaction: a 6-O-(beta-D-xylopyranosyl)-beta-D-glucopyranoside + H2O = an alcohol + a 6-O-(beta-D-xylopyranosyl)-beta-D-glucopyranose
Not balanced or not checked.
Compounds:
- a 6-O-(beta-D-xylopyranosyl)-beta-D-glucopyranoside (MNXM7003; chebi:2220), C11H19O10*, charge 0, SMILES [*]O[C@@H]1O[C@H](CO[C@@H]2OC[C@@H](O)[C@H](O)[C@H]2O)[C@@H](O)[C@H](O)[C@H]1O
- H2O (WATER; mnx:WATER), H2O, charge 0, SMILES [H]O[H]
- an alcohol (named as in the source reaction)
- a 6-O-(beta-D-xylopyranosyl)-beta-D-glucopyranose (MNXM735231; chebi:16405), C11H20O10, charge 0, SMILES O[C@@H]1[C@@H](O)[C@H](O)O[C@H](CO[C@@H]2OC[C@@H](O)[C@H](O)[C@H]2O)[C@H]1O
EC numbers: 3.2.1.149 (beta-primeverosidase)

The same reaction in each source database:
- Rhea 24480: a 6-O-(beta-D-xylopyranosyl)-beta-D-glucopyranoside + H2O = a 6-O-(beta-D-xylopyranosyl)-beta-D-glucopyranose + an alcohol
